MNXR173594: 1-O-feruloyl-beta-D-glucose:betanin feruloyltransferase

Reaction: alpha-D-glucose (MNXM1105027) + Lampranthin II (MNXM1371043) = Betanin (MNXM1371652) + 1-O-[(E)-feruloyl]-beta-D-glucose (MNXM13920)
Mass and charge balanced.
Compounds:
- alpha-D-glucose (MNXM1105027; chebi:17925), C6H12O6, charge 0, SMILES OC[C@H]1O[C@H](O)[C@H](O)[C@@H](O)[C@@H]1O
- Lampranthin II (MNXM1371043; seedM:cpd05459), C34H32N2O16, charge -2, SMILES COC1=CC(/C=C/C(=O)OC[C@H]2O[C@@H](OC3=CC4=C(C=C3O)/[N+](=C/CC3=CC(C(=O)[O-])=N[C@H](C(=O)[O-])C3)[C@H](C(=O)[O-])C4)[C@H](O)[C@@H](O)[C@@H]2O)=CC=C1O
- Betanin (MNXM1371652; seedM:cpd05447), C24H24N2O13, charge -2, SMILES O=C([O-])C1=N[C@H](C(=O)[O-])CC(C/C=[N+]2/C3=CC(O)=C(O[C@@H]4O[C@H](CO)[C@@H](O)[C@H](O)[C@H]4O)C=C3C[C@H]2C(=O)[O-])=C1
- 1-O-[(E)-feruloyl]-beta-D-glucose (MNXM13920; chebi:81321), C16H20O9, charge 0, SMILES COC1=CC(/C=C/C(=O)O[C@@H]2O[C@H](CO)[C@@H](O)[C@H](O)[C@H]2O)=CC=C1O
EC numbers: 2.3.1.-

The same reaction in each source database:
- ModelSEED rxn15807 (1-O-feruloyl-beta-D-glucose:betanin feruloyltransferase; R08823): Betanin + 1-Feruloyl-D-glucose = Lampranthin II + alpha-D-Glucose
